Pathway figure: Regulators of nucleotide excision repair (NER) in melanocytes
Paper: Solar UV-induced DNA damage response: Melanocytes story in transformation to environmental melanomagenesis. Soumyadeep Sarkar, et al. Environ Mol Mutagen. ;61(7):736-751. PMC9675355, F5
Text mining of the figure suggests these Homo sapiens genes: EDNRB, ATR, MC1R, XPA, BMAL1, CLOCK, XPC
Text mining of the figure suggests these Mus musculus genes: Ednrb, Atr, Mc1r, gs, Gs, Xpa, Bmal1, Clock, Xpc

Caption: NER is the major DNA repair pathway in mammals which removes UV-induced CPDs and (6–4) PPs from the genomic DNA. It is broadly classified as global genomic NER (GG-NER) and transcription-coupled NER (TC-NER). Of the two, GG-NER is the major type of NER which is initiated upon detection of photolesions by XPC (sensor proteins), which then recruits other NER proteins. NER in its entirety is a self-driven process which helps maintain the genomic integrity of the cell; however, it takes input from various cellular process to function effectively. In melanocytes, apart from the standard endogenous regulator of NER, it is influenced by exogenous factors like the melanin stimulating hormone (MSH) and endothelin 1 (ET1), classified as paracrine factors. These factors influence the DNA damage sensor protein ATR, which in turn influences NER either directly through a p53-mediated pathway or by stabilization of XPA, an essential rate-limiting protein of NER. In parallel, the circadian clock influences NER through transcriptional regulation of XPA. Overall, the clock regulation of NER makes the process efficient, as it anticipates the requirement of NER according to time of the day.
